Cardiolipin biosynthesis and remodelling (Dmel)
Organism: Drosophila melanogaster
Type: Gene Ontology causal activity model

Activities:
1. CDP-diacylglycerol-glycerol-3-phosphate 3-phosphatidyltransferase activity, enabled by PGS1 [GO_REF:0000024]
   CDP-diacylglycerol(2-) (located in mitochondrial inner membrane) + sn-glycerol 3-phosphate(2-) => 1-(3-sn-phosphatidyl)-sn-glycerol 3-phosphate(3-) (located in mitochondrial inner membrane) [GO_REF:0000024]
   occurs in: matrix side of mitochondrial inner membrane [GO_REF:0000036]
   part of: cardiolipin biosynthetic process [GO_REF:0000024]

2. phosphatidylglycerophosphatase activity, enabled by PTPMT1 [PMID 23293031]
   1-(3-sn-phosphatidyl)-sn-glycerol 3-phosphate(3-) (located in mitochondrial inner membrane) => 1,2-diacyl-sn-glycero-3-phospho-(1'-sn-glycerol)(1-) [PMID 23293031]
   occurs in: mitochondrial inner membrane [GO_REF:0000024]
   part of: cardiolipin biosynthetic process [GO_REF:0000024]

3. cardiolipin synthase (CMP-forming) activity, enabled by CLS [PMID 21539786]
   1,2-diacyl-sn-glycero-3-phospho-(1'-sn-glycerol)(1-) => cardiolipin(2-) [PMID 21539786]
   occurs in: mitochondrial inner membrane [GO_REF:0000024]
   part of: cardiolipin biosynthetic process [PMID 21539786]

4. phosphatidylcholine:cardiolipin O-linoleoyltransferase activity, enabled by Taz [PMID 17082194]
   input: cardiolipin(2-) [PMID 17082194]
   occurs in: mitochondrion [PMID 16855048]
   part of: cardiolipin acyl-chain remodeling [PMID 19700766]

5. phosphatidate cytidylyltransferase activity, enabled by CG33331 [GO_REF:0000024]
   1,2-diacyl-sn-glycerol 3-phosphate(2-) (located in mitochondrial inner membrane) => CDP-diacylglycerol(2-) (located in mitochondrial inner membrane) [GO_REF:0000024]
   occurs in: mitochondrial inner membrane [GO_REF:0000024]
   part of: CDP-diacylglycerol biosynthetic process [GO_REF:0000033]

Gene products: CG33331, CLS, PGS1, PTPMT1, Taz